MNXR196566: reaction in the MetaNetX namespace

Reaction: D-glucose (MNXM1364061) + J-104303 (MNXM1368712) = J-109384 (MNXM1368714) + H2O (WATER)
Mass and charge balanced.
EC numbers: 4.1.99

The same reaction in each source database:
- MetaCyc RXN-10860: J-104303 + D-glucopyranose = J-109384 + H2O
